Organism: Pseudomonas aeruginosa PAO1
Location: Unknown
General function: transport
Specific function: transporter activity

Gene Ontology:
Function: transporter activity
Process: transport

Protein: hypothetical protein (PA4049)